Pathway figure: Using Natural Selection to Explore the Adaptive Potential of Chlamydomonas reinhardtii
Paper: Using Natural Selection to Explore the Adaptive Potential of Chlamydomonas reinhardtii . Marie-Mathilde Perrineau, et al. PLoS One. 2014;9(3):e92533. PMC3962425, F4

Caption: The gray lines indicate the background RNA-seq data in this comparison, whereas the red and blue lines show genes that were significantly up and down-regulated, respectively. The black lines indicate genes that show both types of effects, due to the existence of gene paralogs with differential expression.
